# Tetracycline hydrochloride and hydrocortisone acetate
KEGG drug D04775
Also called: Tetra cortisone (TN)

## Properties
Component: Tetracycline hydrochloride, Hydrocortisone acetate

## Efficacy
Analgesic (topical), Anti-inflammatory, Antipruritic

## Classification
Anatomical Therapeutic Chemical (ATC) classification > J ANTIINFECTIVES FOR SYSTEMIC USE > J01 ANTIBACTERIALS FOR SYSTEMIC USE > J01A TETRACYCLINES > J01AA Tetracyclines > J01AA20 Combinations of tetracyclines
Antimicrobials > Antibacterials > Protein biosynthesis inhibitor > Tetracycline

## Comment
ATC code: J01AA20

## Cross-references
PubChem: 17398162
